L-histidyl-L-alpha-amino acid(out) = L-histidyl-L-alpha-amino acid(in)
Rhea reaction RHEA:79379

Left side:
- L-histidyl-L-alpha-amino acid [L-histidyl-L-α-amino acid zwitterion] (outside): CHEBI:229964; formula C8H11N4O3R, charge 0; SMILES *[C@H](NC(=O)[C@@H]([NH3+])Cc1c[nH]cn1)C(=O)[O-]
Right side:
- L-histidyl-L-alpha-amino acid [L-histidyl-L-α-amino acid zwitterion] (inside): CHEBI:229964; formula C8H11N4O3R, charge 0; SMILES *[C@H](NC(=O)[C@@H]([NH3+])Cc1c[nH]cn1)C(=O)[O-]
Reaction SMILES (left to right): *[C@H](NC(=O)[C@@H]([NH3+])CC1=CNC=N1)C(=O)[O-]>>*[C@H](NC(=O)[C@@H]([NH3+])CC1=CNC=N1)C(=O)[O-]
Status: approved, transport across a membrane, chemically balanced.
General form of 1 reaction(s):
- L-histidyl-glycine(out) = L-histidyl-glycine(in) (RHEA:79395)

Enzymes curated in Swiss-Prot (6 proteins, 6 organisms):
- Homo sapiens (Human): MFSD1, Lysosomal dipeptide transporter MFSD1 (Q9H3U5; experimental; PMID:38507452)
- Bos taurus (Bovine): MFSD1, Lysosomal dipeptide transporter MFSD1 (Q1JQC1; by similarity)
- Danio rerio (Zebrafish) (Brachydanio rerio): mfsd1, Lysosomal dipeptide transporter MFSD1 (Q32LQ6; by similarity)
- Gallus gallus (Chicken): MFSD1, Lysosomal dipeptide transporter MFSD1 (Q5ZIT9; by similarity)
- Mus musculus (Mouse): Mfsd1, Lysosomal dipeptide transporter MFSD1 (Q9DC37; by similarity)
- Pongo abelii (Sumatran orangutan) (Pongo pygmaeus abelii): MFSD1, Lysosomal dipeptide transporter MFSD1 (Q5R8G5; by similarity)

Literature: PMID:38507452
